MNXR106443: Ketoglutarate semialdehyde dehydrogenase

Reaction: 2-oxoglutarate (MNXM1368744) + 2 H(+) (MNXM1) + NADPH (MNXM738702) = NADP(+) (MNXM5) + 2,5-dioxopentanoate (MNXM770) + H2O (WATER)
Mass and charge balanced.
EC numbers: 1.2.1.26 (2,5-dioxovalerate dehydrogenase); 1.2.1.3 (aldehyde dehydrogenase (NAD(+)))

The same reaction in each source database:
- BiGG DOPDH (Ketoglutarate semialdehyde dehydrogenase): 2-Oxoglutarate + 2 H+ + Nicotinamide adenine dinucleotide phosphate - reduced = H2O H2O + Nicotinamide adenine dinucleotide phosphate + 2 5 Dioxopentanoate C5H5O4
- KEGG R00264 (2,5-dioxopentanoate:NADP+ 5-oxidoreductase): 2,5-Dioxopentanoate + NADP+ + H2O <=> 2-Oxoglutarate + NADPH + H+
- MetaCyc 25-DIOXOVALERATE-DEHYDROGENASE-RXN: 2,5-dioxopentanoate + H2O + NADP+ => 2-oxoglutarate + NADPH + 2 H+
- Rhea 11296: 2,5-dioxopentanoate + NADP(+) + H2O = 2-oxoglutarate + NADPH + 2 H(+)
- SABIO-RK 769: H2O + NADP+ + 2,5-Dioxopentanoate = H+ + NADPH + 2-Oxoglutarate
- ModelSEED rxn00196 (2,5-dioxopentanoate:NADP+ 5-oxidoreductase; 2,5-dioxovalerate dehydrogenase; 2-oxoglutarate semialdehyde dehydrogenase; R00264; alpha-ketoglutaric semialdehyde dehydrogenase): H2O + NADP + 2,5-Dioxopentanoate = NADPH + 2-Oxoglutarate + 2 H+
- VMH 25DOPOX: Water + Nicotinamide adenine dinucleotide phosphate + 2,5-Dioxopentanoate => Nicotinamide adenine dinucleotide phosphate - reduced + 2 h + 2-Oxoglutarate
